Regulated entity: KIF2C
Type: protein
Organism: Homo sapiens
Identifier: Q99661
Protein name: Kinesin-like protein KIF2C

Curated causal relations that act on it:
1. AURKB (Aurora kinase B) up-regulates KIF2C by phosphorylation at Ser95 (IQKQKRRsVNSKIPA).
  Evidence (PMID 17567953; Homo sapiens): Here, we show that the binding of mcak to chromosome arms is also regulated by aurora b and that aurora b-dependent chromosome arm and centromere localization is regulated by distinct two-site phosphoregulatory mechanisms. Mcak association with chromosome arms is promoted by phosphorylation of t95 on mcak, whereas phosphorylation of s196 on mcak promotes dissociation from the arms. Although targeting of mcak to centromeres requires phosphorylation of s110 on mcak, dephosphorylation of t95 on mcak increases the binding of mcak to centromeres.
2. PLK1 (Serine/threonine-protein kinase PLK1) up-regulates the activity of KIF2C by phosphorylation at Ser715 (MQLEEQAsRQISSKK), Ser633 (ELSSQMSsFNEAMTQ), Ser632 (EELSSQMsSFNEAMT).
  Evidence (PMID 26206521; Homo sapiens, HEK-293T cell): Active PLK1, in turn, phosphorylates MCAK at Ser715 which promotes its microtubule depolymerase activity essential for faithful chromosome segregation.
  Evidence (PMID 25504441; Homo sapiens, HeLa cell): Our studies suggest new mechanisms by which Plk1 regulates MCAK: the degradation of MCAK is controlled by Plk1 phosphorylation on S621, whereas its activity is modulated by Plk1 phosphorylation on S632/S633 in mitosis.We have recently shown that S621 in MCAK is the major phosphorylation site of Plk1, which is responsible for regulating MCAK's degradation by promoting the association of MCAK with APC/CCdc20. In the present study, we have addressed another two residues phosphorylated by Plk1, namely S632/S633 in the C-terminus of MCAK. Our data suggest that Plk1 phosphorylates S632/S633 and regulates its catalytic activity in mitosis. This phosphorylation is required for proper spindle assembly during early phases of mitosis.
  Evidence (PMID 21078677; Homo sapiens): PLK1 phosphorylates mitotic centromere-associated kinesin and promotes its depolymerase activity.
3. AURKA (Aurora kinase A) down-regulates the activity of KIF2C by phosphorylation at Ser719 (EQASRQIsSKKRPQ).
  Evidence (PMID 18434591; Homo sapiens): In addition, we found that MCAK localization at spindle poles was regulated through another Aurora A phosphorylation site (S719), which positively enhances bipolar spindle formation.
4. AURKB (Aurora kinase B) down-regulates KIF2C by phosphorylation at Ser111 (KESLRSRsTRMSTVS), Ser192 (VNSVRRKsCLVKEVE).
  Evidence (PMID 17567953; Homo sapiens): Here, we show that the binding of mcak to chromosome arms is also regulated by aurora b and that aurora b-dependent chromosome arm and centromere localization is regulated by distinct two-site phosphoregulatory mechanisms. Mcak association with chromosome arms is promoted by phosphorylation of t95 on mcak, whereas phosphorylation of s196 on mcak promotes dissociation from the arms. Although targeting of mcak to centromeres requires phosphorylation of s110 on mcak, dephosphorylation of t95 on mcak increases the binding of mcak to centromeres.
5. CDK1 (Cyclin-dependent kinase 1) down-regulates KIF2C by phosphorylation at Thr537 (LGQNKAHtPFRESKL).
  Evidence (PMID 20368358; Homo sapiens): We show here that cyclin-dependent kinase 1 (cdk1) phosphorylates t537 in the core domain of mcak and attenuates its microtubule-destabilizing activity in vitro and in vivo. Phosphorylation of mcak by cdk1 promotes the release of mcak from centrosomes and is required for proper spindle formation.
6. PAK1 (Serine/threonine-protein kinase PAK 1) down-regulates KIF2C by phosphorylation at Ser192 (VNSVRRKsCLVKEVE), Ser111 (KESLRSRsTRMSTVS).
  Evidence (PMID 23055517; Homo sapiens): Here we found that mcak is a cognate substrate of pak1 wherein pak1 phosphorylates mcak on serines 192 and 111 both in vivo and in vitro. Furthermore, we found that pak1 phosphorylation of mcak on serines 192 and 111 preferentially regulates its microtubule depolymerization activity and localization to centrosomes
7. PLK1 (Serine/threonine-protein kinase PLK1) destabilizes KIF2C by phosphorylation at Ser621 (ALIPGNLsKEEEELS).
  Evidence (PMID 25504441; Homo sapiens, HeLa cell): Our studies suggest new mechanisms by which Plk1 regulates MCAK: the degradation of MCAK is controlled by Plk1 phosphorylation on S621, whereas its activity is modulated by Plk1 phosphorylation on S632/S633 in mitosis.We have recently shown that S621 in MCAK is the major phosphorylation site of Plk1, which is responsible for regulating MCAK's degradation by promoting the association of MCAK with APC/CCdc20. In the present study, we have addressed another two residues phosphorylated by Plk1, namely S632/S633 in the C-terminus of MCAK. Our data suggest that Plk1 phosphorylates S632/S633 and regulates its catalytic activity in mitosis. This phosphorylation is required for proper spindle assembly during early phases of mitosis.
8. APC-c (complex: CDC27, CDC16, CDC26, ANAPC13, ANAPC1, ANAPC11, CDC23, ANAPC7, ANAPC5, ANAPC4, ANAPC2, ANAPC10) destabilizes KIF2C by ubiquitination.
  Evidence (PMID 24510915; in vitro): Biochemical studies on the kinesins confirmed KIFC1, KIF18A, KIF2C, and KIF4A as APC/C substrates. Furthermore, we showed that the APC/CCDH1-dependent degradation of KIFC1 regulates the bipolar spindle formation and proper cell division. Our in vitro degradation assays showed a time-dependent degradation for four of the five potential substrates tested: KIF18A, KIF2C, KIFC1 and KIF4A were readily degraded in vitro, however remained stable in the presence of either APC/C inhibitor (Fig(Fig4A4A and Supplementary Fig S3A).
  Evidence (PMID 25504441; Homo sapiens, HeLa cell): Our studies suggest new mechanisms by which Plk1 regulates MCAK: the degradation of MCAK is controlled by Plk1 phosphorylation on S621, whereas its activity is modulated by Plk1 phosphorylation on S632/S633 in mitosis.We have recently shown that S621 in MCAK is the major phosphorylation site of Plk1, which is responsible for regulating MCAK's degradation by promoting the association of MCAK with APC/CCdc20. In the present study, we have addressed another two residues phosphorylated by Plk1, namely S632/S633 in the C-terminus of MCAK. Our data suggest that Plk1 phosphorylates S632/S633 and regulates its catalytic activity in mitosis. This phosphorylation is required for proper spindle assembly during early phases of mitosis.